# Hnrnpa1 (heterogeneous nuclear ribonucleoprotein A1)

Organism: Mus musculus
Source: PhosphoSitePlus regulatory sites

Modified sites with a known effect (1):
- S199 phosphorylation: SQRGRSGsGNFGGGR | process: cell motility, induced | PMID 38334757

Protein type: Nuclear export; RNA splicing; RNA-binding; Spliceosome
UniProt: P49312
